dehydroabietadienal + NADP(+) + H2O = dehydroabietate + NADPH + 2 H(+)
Rhea reaction RHEA:26265

Left side:
- dehydroabietadienal: CHEBI:52487; formula C20H28O, charge 0; SMILES CC(C)c1ccc2c(c1)CC[C@H]1[C@](C)(C=O)CCC[C@]21C
- NADP(+) [NADP(3−)]: CHEBI:58349; formula C21H25N7O17P3, charge -3; SMILES NC(=O)c1ccc[n+]([C@@H]2O[C@H](COP(=O)([O-])OP(=O)([O-])OC[C@H]3O[C@@H](n4cnc5c(N)ncnc54)[C@H](OP(=O)([O-])[O-])[C@@H]3O)[C@@H](O)[C@H]2O)c1
- H2O [water]: CHEBI:15377; formula H2O, charge 0; SMILES O
Right side:
- dehydroabietate: CHEBI:58621; formula C20H27O2, charge -1; SMILES CC(C)c1ccc2c(c1)CC[C@H]1[C@](C)(C(=O)[O-])CCC[C@]21C
- NADPH [NADPH(4−)]: CHEBI:57783; formula C21H26N7O17P3, charge -4; SMILES NC(=O)C1=CN([C@@H]2O[C@H](COP(=O)([O-])OP(=O)([O-])OC[C@H]3O[C@@H](n4cnc5c(N)ncnc54)[C@H](OP(=O)([O-])[O-])[C@@H]3O)[C@@H](O)[C@H]2O)C=CC1
- 2 x H(+) [hydron]: CHEBI:15378; formula H, charge 1; SMILES [H+]
Reaction SMILES (left to right): [H]C(=O)[C@]1(C)CCC[C@]2(C)C3=C(C=C(C(C)C)C=C3)CC[C@@]12[H].NC(=O)C1=CC=C[N+]([C@@H]2O[C@H](COP(=O)([O-])OP(=O)([O-])OC[C@H]3O[C@@H](N4C=NC5=C4N=CN=C5N)[C@H](OP(=O)([O-])[O-])[C@@H]3O)[C@@H](O)[C@H]2O)=C1.[H]O[H]>>[H][C@@]12CCC3=C(C=CC(C(C)C)=C3)[C@@]1(C)CCC[C@@]2(C)C(=O)[O-].NC(=O)C1=CN([C@@H]2O[C@H](COP(=O)([O-])OP(=O)([O-])OC[C@H]3O[C@@H](N4C=NC5=C4N=CN=C5N)[C@H](OP(=O)([O-])[O-])[C@@H]3O)[C@@H](O)[C@H]2O)C=CC1.[H+].[H+]
Status: approved, chemically balanced.

Literature: PMID:15911762
